Caption: Hypothetical schematic signaling pathway of SCRT-induced membrane depolarizations on ICCs. SCRT-induced membrane depolarization seems to be mediated by 5-HT3 and/or 5-HT4 receptor, coupled to G protein, resulting in the activation of PLC pathway, which subsequently increases the intracellular Ca2+ level from SR. The data also suggest that MAPKs are involved in the SCRT-induced membrane depolarizations.
Paper: Involvement of MAPKs and PLC Pathways in Modulation of Pacemaking Activity by So-Cheong-Ryong-Tang in Interstitial Cells of Cajal from Murine Small Intestine. Min Woo Hwang, et al. ScientificWorldJournal. 2013;2013:536350. PMC3833007, Figure 7
Pathway figure: Hypothetical schematic signaling pathway of SCRT-induced membrane depolarizations on ICCs
